EC 2.6.1.50: glutamine--scyllo-inositol transaminase

Other names: glutamine--scyllo-inosose aminotransferase; glutamine--scyllo-inosose transaminase
Class: Transferases (EC 2.-.-.-) > Transferring nitrogenous groups (EC 2.6.-.-) > Transaminases (EC 2.6.1.-)
Reaction catalysed:
- scyllo-inosose + L-glutamine = 1-amino-1-deoxy-scyllo-inositol + 2-oxoglutaramate
Rhea reactions: scyllo-inosose + L-glutamine = 1-amino-1-deoxy-scyllo-inositol + 2-oxoglutaramate (RHEA:22920)
Cofactors recorded on its proteins: pyridoxal 5'-phosphate (1)
Pathways recorded on its proteins:
- Antibiotic biosynthesis; streptomycin biosynthesis (1)

Swiss-Prot proteins (1 in 1 organisms):
- Streptomyces griseus: stsC (P77952)
